Pathway figure: Nuclear factor erythroid 2-related factor 2 (NRF2) contributes to cancer development
Paper: The role of NRF2 in human cancers: Pre-clinical insights paving the way for clinical trials. Yi Pei, et al. J Pharm Anal. 2026 May;16(5). PMC13199830, F3
Text mining of the figure suggests these Homo sapiens genes: TKT, G6PD, RAP1B, CHFR, KEAP1

Caption: Nuclear factor erythroid 2-related factor 2 (NRF2) contributes to cancer development. Elevated NRF2 levels stimulate pathways including vascular endothelial growth factor A (VEGF-A), Ras-related protein Rap1b (Rap1b), and protein kinase B/extracellular signal-regulated kinase (Akt/ERK), glucose-6-phosphate dehydrogenase (G6PD) and transketolase (TKT). In addition, mitochondrial glycerol-3-phosphate dehydrogenase (mGPDH), genes associated with retinoid-interferon-induced mortality 19 (GRIM-19), checkpoint with forkhead and ring finger (CHFR), Kelch-like ECH-associated protein 1 (KEAP1), and hypoxia-inducible factor 1-alpha (HIF-1α) further participate in NRF2-mediated cancer progression
